Automatic matches of the figure's words to Homo sapiens gene names (unchecked): MALT1, IL6, SIRT1, MAPK9, MAPK8, DIRAS3, DNMT1

Caption: Diagram of pathways by which dLAN regulates resistance to paclitaxel via activation of the IL-6/STAT3/DNMT1 pathway to methylate the ARHI promoter and inhibit ARHI mRNA expression, and how circadian MLT can induce SIRT1 to block the IL-6/STAT3/DNMT1 pathway to allowing ARHI expression and paclitaxel sensitivity in breast cancer. Included in this diagram is the interplay between STAT3’s reported induction of aerobic glycolysis in tumor metabolism (Warburg effect) and the ability of the Warburg effect to also drive expression of the activation of the STAT3 oncogene.
Paper: Epigenetic inhibition of the tumor suppressor ARHI by light at night-induced circadian melatonin disruption mediates STAT3-driven paclitaxel resistance in breast cancer. Shulin Xiang, et al. J Pineal Res. ;67(2):e12586-e12586. PMC6750268, F11
Pathway figure: Epigenetic inhibition of the tumor suppressor ARHI by light at night-induced circadian melatonin disruption mediates STAT3-driven paclitaxel resistance in breast cancer
